Pathway: S-adenosyl-L-methionine biosynthesis
Organism: Helicobacter hepaticus (strain ATCC 51449 / 3B1)

Class: Amino-acid biosynthesis

Sub-pathway: S-adenosyl-L-methionine from L-methionine
Step 1 of 1: S-adenosylmethionine synthase, gene metK (HH_1540), UniProt Q7VFY5, EC 2.5.1.6
  L-methionine + ATP + H2O = S-adenosyl-L-methionine + phosphate + diphosphate [RHEA:21080]
  Cofactors: Mg(2+), K(+)
  Location: Cytoplasm
  Function: Catalyzes the formation of S-adenosylmethionine (AdoMet) from methionine and ATP. The overall synthetic reaction is composed of two sequential steps, AdoMet formation and the subsequent tripolyphosphate hydrolysis which occurs prior to release of AdoMet from the enzyme.
  Evidence for the pathway: by sequence model
